Organism: Azotobacter vinelandii (strain DJ / ATCC BAA-1303)

Sub-pathway: L-seryl-tRNA(Sec) from L-serine and tRNA(Sec)
Step 1 of 1: Serine--tRNA ligase, gene serS (Avin_28180), UniProt C1DKY8, EC 6.1.1.11
  tRNA(Ser) + L-serine + ATP = L-seryl-tRNA(Ser) + AMP + diphosphate + H(+) [RHEA:12292]
  tRNA(Sec) + L-serine + ATP = L-seryl-tRNA(Sec) + AMP + diphosphate + H(+) [RHEA:42580]
  Location: Cytoplasm
  Evidence for the pathway: by sequence model

Pathway: selenocysteinyl-tRNA(Sec) biosynthesis (aminoacyl-trna biosynthesis) in Azotobacter vinelandii (strain DJ / ATCC BAA-1303).
